Reaction: H(+) + dichlorochromopyrrolate + NH4(+) + 2 H2O = H2O2 + 2 3-(7-chloroindol-3-yl)-2-iminopropanoate
Mass and charge balanced.

The same reaction in each source database:
- Rhea: 2 3-(7-chloroindol-3-yl)-2-iminopropanoate + H2O2 = dichlorochromopyrrolate + NH4(+) + 2 H2O + H(+)

Names: dichlorochromopyrrolate synthase
EC numbers: 1.21.98.2 (dichlorochromopyrrolate synthase)
Source identifiers: Rhea 27393
MetaNetX MNXR166502
